One subsystem of Published model iRS1563, a genome-scale metabolic model of Zea mays: 1 reaction and 1 gene.
The model file names no subsystems; reactions are grouped by the subsystem or pathway that their identifiers have in BiGG, VMH, KEGG or MetaCyc, so a group may be only a fragment of its pathway.

1. (S)-3-methyl-2-oxopentanoate:NAD+ 2-oxidoreductase (CoA-methylbutanoylating)
   NAD+ + CoA + (S)-3-Methyl-2-oxopentanoic acid <=> NADH + CO2 + (S)-2-Methylbutanoyl-CoA  (cytoplasm)
   Genes: LOC100273486 [GRMZM2G344476]

Subsystem: L-isoleucine degradation I